MNXR162031: Phospholipid: diacylglycerol acyltransferase (16:0/14:0/16:0)

Reaction: 1,2-Diacyl-sn-glycerol(16:0/14:0) (MNXM1091510) + Phosphatidylcholine(18:0/16:0) (MNXM1093749) = 1-18:0-2-lysophosphatidylcholine (MNXM1091651) + Triacylglycerol (16:0/14:0/16:0) (MNXM1094172)
Not balanced or not checked.
Compounds:
- 1,2-Diacyl-sn-glycerol(16:0/14:0) (MNXM1091510; biggM:12dgr160140)
- Phosphatidylcholine(18:0/16:0) (MNXM1093749; biggM:pc180160)
- 1-18:0-2-lysophosphatidylcholine (MNXM1091651; biggM:1agpc180)
- Triacylglycerol (16:0/14:0/16:0) (MNXM1094172; biggM:tag160140160)

The same reaction in each source database:
- BiGG PLDAGAT_PALM_MYRS_PALM_PC_4_c (Phospholipid: diacylglycerol acyltransferase (16:0/14:0/16:0)): 1-18:0-2-lysophosphatidylcholine + Triacylglycerol (16:0/14:0/16:0) = 1,2-Diacyl-sn-glycerol(16:0/14:0) + Phosphatidylcholine(18:0/16:0)
